Relations of Homo sapiens LMLN in Comparative Toxicogenomics Database, through Pathway Commons
Gene-to-gene relations here were derived automatically, often by joining two papers through a shared chemical. They need not mean that one gene acts on the other.

LMLN has its expression controlled by NOG [PMID 27188386].
LMLN is affected by acrylamide [PMID 30807115, 32763439]; aflatoxin B1 [PMID 27153756]; avobenzone [PMID 31016361]; benzo[a]pyrene [PMID 27901495]; benzo[e]pyrene [PMID 30157460]; bisphenol A [PMID 29275510]; cadmium atom [PMID 35301059]; cyclosporin A [PMID 20106945]; dioxygen [PMID 24236059]; dorsomorphin [PMID 27188386]; doxorubicin [PMID 29803840]; methapyrilene [PMID 30157460]; methyl methanesulfonate [PMID 23649840]; methylmercury chloride [PMID 28001369]; p-chloromercuribenzoic acid [PMID 26272509, 27188386]; succimer [PMID 26378955]; sunitinib [PMID 31533062]; urethane [PMID 28818685]; valproic acid [PMID 19101580, 24935251, 25979313].